G1/S-specific cyclin-D1 (gene CCND1, UniProt P24385, HMDBP02156, locus 11q13); also called B-cell lymphoma 1 protein, BCL-1, BCL-1 oncogene, PRAD1 oncogene

Organism: Homo sapiens
Type: enzyme
Location: Nucleus
General function: Involved in protein kinase binding
Specific function: Essential for the control of the cell cycle at the G1/S (start) transition
Domains: Cyclin_C (PF02984), Cyclin_N (PF00134)

Associated metabolites
Arsenic trioxide (PMID 12480548, 16230390, 16387740, 17005224, 17370311); Cyclin D1

Gene Ontology
Component: organelle; membrane-bounded organelle; intracellular membrane-bounded organelle; nucleus

References
PMID 15489334, PMID 17053785, PMID 1826542, PMID 1833066, PMID 1827756, PMID 1833629, PMID 8204893, PMID 7687458, PMID 8302605, PMID 8695815, PMID 10766840, PMID 19917254, PMID 19412162